Methandriol dipropionate
KEGG compound C14634

[Properties]
- Formula: C26H40O4
- Exact mass: 416.2927
- Mol weight: 416.5934

[Comment]
- Same as: D08197

[Cross-references]
- CAS: 3593-85-9
- PubChem: 17395634
- ChEBI: 34835
- NIKKAJI: J205.522H
